Causal activity model. Organism: Saccharomyces cerevisiae S288C.

1. actin binding, enabled by AIP1 [direct assay: PMID 10366597]
   occurs in: actin cortical patch [PMID 10366597]
   part of: actin filament depolymerization [PMID 10366597]

Gene products: AIP1

Model: enabled by AIP1 Scer